Curated chemical-gene interactions, Comparative Toxicogenomics Database
Organism: Mus musculus

Effects on cell and tissue processes:
- [triptolide affects regulation of metabolic process] which results in increased abundance of the compound, in Liver (PMID 32835833)
- [Dietary Fats affects uracil metabolic process] which results in decreased abundance of the compound, in Serum (PMID 33070067)
- [endosulfan sulfate affects uracil metabolic process] which results in decreased abundance of the compound, in Serum (PMID 33070067)

Compound: Uracil (MeSH D014498)
